Relations of Homo sapiens KRTAP9-1 in Comparative Toxicogenomics Database, through Pathway Commons

KRTAP9-1 is affected by cadmium atom [PMID 35301059].